2-aminophenol
Homo sapiens, Comparative Toxicogenomics Database, MeSH C027667

2-aminophenol results in increased expression of mRNA:
- AKR1C2, CXCL8, CYP1A1, HMOX1, NQO1 (PMID 20491607)

2-aminophenol results in increased secretion of protein:
- CXCL8 (PMID 20541004)

Interactions in context:
- NQO1 gene SNP affects the susceptibility to 2-aminophenol (PMID 25622337)
- NR3C1 gene SNP affects the susceptibility to 2-aminophenol (PMID 25622337)
- RNF115 gene SNP affects the susceptibility to 2-aminophenol (PMID 25622337)
- UGT2B11 protein results in increased glucuronidation of 2-aminophenol (PMID 8333863)

Effects on cell and tissue processes:
- [Isoniazid affects amine metabolic process] which results in increased abundance of 2-aminophenol, in Hep G2 Cells (PMID 40015660)
- 2-aminophenol results in increased negative regulation of cell population proliferation, in HEK293 Cells (PMID 29555536)
